Organism: Homo sapiens

Complexes listed under this subunit:
[this subunit] x20 [PDB; PDB:6ytl, PDB:8rmn, PDB:6yto, PDB:6ytk, PDB:6ytq]

Subunit: CALHM4